L-phenylalanine degradation in Homo sapiens (Human)

Class: Amino-acid degradation

Sub-pathway: acetoacetate and fumarate from L-phenylalanine
Step 1 of 6: Phenylalanine-4-hydroxylase, gene PAH, UniProt P00439, EC 1.14.16.1
  (6R)-L-erythro-5,6,7,8-tetrahydrobiopterin + L-phenylalanine + O2 = (4aS,6R)-4a-hydroxy-L-erythro-5,6,7,8-tetrahydrobiopterin + L-tyrosine [RHEA:20273] PMID:18460651, PMID:18835579
  Cofactors: Fe(2+)
  Regulation: N-terminal region of PAH is thought to contain allosteric binding sites for phenylalanine and to constitute an 'inhibitory' domain that regulates the activity of a catalytic domain in the C-terminal portion of the molecule.
Step 2 of 6: Tyrosine aminotransferase, gene TAT, UniProt P17735, EC 2.6.1.5
  L-tyrosine + 2-oxoglutarate = 3-(4-hydroxyphenyl)pyruvate + L-glutamate [RHEA:15093] PMID:16640556, PMID:7999802
  Cofactors: pyridoxal 5'-phosphate
Step 3 of 6: 4-hydroxyphenylpyruvate dioxygenase, gene HPD, UniProt P32754, EC 1.13.11.27, 2.1.1.348
  3-(4-hydroxyphenyl)pyruvate + O2 => homogentisate + CO2 [RHEA:16189] PMID:1339442, PMID:34047349
  an adenosine in mRNA + S-adenosyl-L-methionine = an N(6)-methyladenosine in mRNA + S-adenosyl-L-homocysteine + H(+) [RHEA:55584] PMID:41317403
  Cofactors: Fe(2+)
  Regulation: Inhibited by the drug 2-(2-nitro-4- trifluoromethylbenzoyl)-1, 3-cyclohexanedione (NTBC).
  Location: Cytoplasm. Endoplasmic reticulum membrane; Peripheral membrane protein. Golgi apparatus membrane; Peripheral membrane protein. Nucleus
Step 4 of 6: Homogentisate 1,2-dioxygenase, gene HGD, UniProt Q93099, EC 1.13.11.5
  homogentisate + O2 => 4-maleylacetoacetate + H(+) [RHEA:15449] PMID:8782815
  Cofactors: Fe cation
Step 5 of 6: Maleylacetoacetate isomerase, gene GSTZ1, UniProt O43708, EC 5.2.1.2, 2.5.1.18
  4-maleylacetoacetate = 4-fumarylacetoacetate [RHEA:14817] PMID:10739172
  RX + glutathione = an S-substituted glutathione + a halide anion + H(+) [RHEA:16437] PMID:10739172
  Cofactors: glutathione
  Location: Cytoplasm
Step 6 of 6: Fumarylacetoacetase, gene FAH, UniProt P16930, EC 3.7.1.2
  4-fumarylacetoacetate + H2O = acetoacetate + fumarate + H(+) [RHEA:10244]
  Cofactors: Ca(2+), Mg(2+)
